Possible Homo sapiens genes, matched automatically to the figure's text: EIF2A, FOS, JUN, MMP1, WG

Caption: Proposed scheme for transcriptome stress response to APS. APS triggers the activation of targets within the JNK signaling pathway, including transcriptional activation of genes such as Dpp, Mmp1, upd1, upd2 (which are AP-1 transcription factor targets), as well as GADD45, Thor, Fas1, Fas2, Fas3 (targets of the Foxo transcription factor). Additionally, APS induces ER stress, activating transcription of the GstD family genes (targets of the Xrp1 transcription factor) and the Hsp70B family genes (targets of the Hsf transcription factor). However, in flies with Gagr gene knockdown, this transcriptional activation of the aforementioned genes is not observed
Paper: The Lifespan of D. melanogaster Depends on the Function of the Gagr Gene, a Domesticated gag Gene of Drosophila LTR Retrotransposons. Yevgenia Balakireva, et al. Insects. 2024 Jan;15(1). PMC10816282, F7
Pathway figure: Proposed scheme for transcriptome stress response to APS
